Target: CLDN18
Organism: Homo sapiens
Identifier: P56856
Protein name: Claudin-18

Regulation collected from pathway and interaction resources:
1. AR (Androgen receptor) regulates transcription of CLDN18 [HTRIdb; PMID 20610535]
2. hsa-miR-1303 targets the mRNA of CLDN18 [miRTarBase; PMID 24647998]
3. Binding partners, no direction known: CLDN19 [CellCall, DIP, Wang; PMID 19706394]

Intercellular roles and location: adhesion, cell surface, intracellular, ligand, plasma membrane, receptor, tight junction, transmembrane